# ELOVL6, ELOVL fatty acid elongase 6 (Homo sapiens)

Lipid-related gene in the LIPID MAPS Proteome Database (LMP004411). Gene ID 79071. UniProt Q9H5J4.

Synonyms: FACE; FAE; LCE
Alternate names: elongation of very long chain fatty acids protein 6; hELO2; ELOVL FA elongase 6; fatty acid elongase 2; fatty acyl-CoA elongase; long-chain fatty-acyl elongase; 3-keto acyl-CoA synthase ELOVL6; very-long-chain 3-oxoacyl-CoA synthase 6; ELOVL family member 6, elongation of long chain fatty acids (FEN1/Elo2, SUR4/Elo3-like, yeast)
Map Location: 4q25
EC Number: 2.3.1.199
Summary: Fatty acid elongases (EC 6.2.1.3), such as ELOVL6, use malonyl-CoA as a 2-carbon donor in the first and rate-limiting step of fatty acid elongation (Moon et al., 2001 [PubMed 11567032]).[supplied by OMIM, Mar 2008]
Catalytic Activity: A very-long-chain acyl-CoA + malonyl-CoA = CoA + a very-long-chain 3-oxoacyl-CoA + CO(2).
Function: Condensing enzyme that catalyzes the synthesis of saturated and monounsaturated fatty acids. Highest activity toward C16:0 acyl-CoAs.
Ptm: N-Glycosylated.
Similarity: Belongs to the ELO family.
Subcellular Location: Endoplasmic reticulum membrane ; Multi-pass membrane protein .
Tissue Specificity: Ubiquitous.
BioCyc pathways: stearate biosynthesis I (animals)
Reactome pathways: Activation of gene expression by SREBF (SREBP); Synthesis of very long-chain fatty acyl-CoAs
GO function: transferase activity, transferring acyl groups other than amino-acyl groups (IEA)
GO process: cellular lipid metabolic process (TAS); fatty acid elongation, saturated fatty acid (IDA); long-chain fatty acid biosynthetic process (IDA); long-chain fatty-acyl-CoA biosynthetic process (TAS); small molecule metabolic process (TAS); triglyceride biosynthetic process (TAS)
GO component: endoplasmic reticulum (IDA); endoplasmic reticulum membrane (TAS); integral component of endoplasmic reticulum membrane (IEA)
Domains: ELO family